Regulon: IscR regulon
Organism: Burkholderia phymatum STM815
Source: RegPrecise 3
Regulator type: Transcription factor
Regulation mode: activator (repressor)
Size: 8 genes in 1 operons
Method: comparative genomics reconstruction; positions are relative to the first gene's start codon
Biological process: Iron-sulfur cluster biogenesis
Effector: Iron-sulfur cluster redox state
Regulator family: Rrf2
Regulator locus tag: Bphy_1459
Regulog: IscR - Burkholderia

Regulated operons:
Operon iscR-iscS-iscU-iscA-hscB-hscA-fdx-yfhJ
  Sites: ATACTTGACTAAATCCGTCATGTAT at -69 (score 7.1); ATACTTGACCAAACTTGTCGAGAAT at -42 (score 7.3)
  iscR (Bphy_1459): Iron-sulfur cluster regulator IscR
  iscS (Bphy_1458): Cysteine desulfurase (EC 2.8.1.7), IscS subfamily
  iscU (Bphy_1457): Iron-sulfur cluster assembly scaffold protein IscU
  iscA (Bphy_1456): Iron binding protein IscA for iron-sulfur cluster assembly
  hscB (Bphy_1455): Chaperone protein HscB
  hscA (Bphy_1454): Chaperone protein HscA
  fdx (Bphy_1453): Ferredoxin, 2Fe-2S type, ISC system
  yfhJ (Bphy_1452): putative Fe-S cluster assembly protein
